Causal activity model. Organism: Mus musculus.

1. protein serine/threonine kinase activity, enabled by Prkaca [mutant phenotype: PMID 19850935]
   ATP(4-) + Plin1 => ADP(3-) + Plin1 [PMID 19850935]
   occurs in: lipid droplet [PMID 19850935]
   part of: positive regulation of triglyceride catabolic process
   directly negatively regulates (-) step 2 (Plin1 protein sequestering activity) [mutant phenotype: PMID 19850935]

2. protein sequestering activity, enabled by Plin1 [direct assay: PMID 16243839, PMID 19515989, PMID 19850935]
   occurs in: lipid droplet [PMID 15292255]
   directly negatively regulates (-) step 3 (Abhd5 lipase activator activity) [direct assay: PMID 19850935, PMID 25421061]

3. lipase activator activity, enabled by Abhd5 [direct assay: PMID 16679289]
   occurs in: lipid droplet [PMID 15292255, PMID 25421061]
   part of: positive regulation of triglyceride catabolic process [PMID 16679289]
   directly positively regulates (+) step 4 (Pnpla2 triacylglycerol lipase activity) [direct assay: PMID 16679289, PMID 19850935, PMID 25421061]

4. triacylglycerol lipase activity, enabled by Pnpla2 [direct assay: PMID 16679289]
   water + triglyceride => hexadecanoate
   part of: triglyceride catabolic process [PMID 16679289]

5. positive regulation of triglyceride catabolic process
   positively regulates (+) triglyceride catabolic process

Gene products: Abhd5, Plin1, Pnpla2, Prkaca

Model: Positive Regulation of Triglyceride Catabolic Process 1 (Mouse)